Caption: The interactions of the insulin receptor linked-redox signaling pathways. This scheme shows the major interactions of insulin signaling involving the activation of the receptor tyrosine kinase cascade. This leads to the initial redox-mediated priming of the receptor tyrosine phosphorylation and its IRS proteins. The scheme also links the ligand activation bypass of insulin signaling mediated by reactive oxygen species. The steady-state level of tyrosine phosphorylation of these proteins is regulated by PTPases, a family of enzymes that constitutes one of the key targets of regulation by reactive oxygen species.
Paper: Insulin/IGF-1 and ROS signaling pathway cross-talk in aging and longevity determination. John Papaconstantinou. Mol Cell Endocrinol. ;299(1):89-100. PMC2873688, Fig. 1
Pathway figure: The interactions of the insulin receptor linked-redox signaling pathways
